A biochemical reaction

## Equation
(3R)-3-Isopropenyl-6-oxoheptanoate + CoA + ATP <=> (3R)-3-Isopropenyl-6-oxoheptanoyl-CoA + H2O + ADP + Orthophosphate

## Compounds
H2O (C00001, H2O)
ATP (C00002, C10H16N5O13P3)
ADP (C00008, C10H15N5O10P2)
Orthophosphate (C00009, H3PO4)
CoA (C00010, C21H36N7O16P3S)
(3R)-3-Isopropenyl-6-oxoheptanoate (C11405, C10H16O3)
(3R)-3-Isopropenyl-6-oxoheptanoyl-CoA (C11407, C31H50N7O18P3S)

## Substrate-product pairs
ATP / ADP (RC00002)
CoA / (3R)-3-Isopropenyl-6-oxoheptanoyl-CoA (RC00004)
(3R)-3-Isopropenyl-6-oxoheptanoate / (3R)-3-Isopropenyl-6-oxoheptanoyl-CoA (RC00014)

## Pathways
Limonene degradation (map00903)
Microbial metabolism in diverse environments (map01120)
Degradation of aromatic compounds (map01220)

The reaction described above: (3R)-3-isopropenyl-6-oxoheptanoate:CoA ligase (ADP-forming)
KEGG reaction R06396

## Enzymes
(EC 6.2.1.-)

## Comment
3-isopropenyl-6-oxoheptanoyl-CoA synthetase
see R06515
